MAP kinase pathway analysis of the meta-modes
Analyzing M-CSF dependent monocyte/macrophage differentiation: Expression modes and meta-modes derived from an independent component analysis. Dominik Lutter, et al. BMC Bioinformatics. 2008;9:100-100. PMC2277398, F1

MAP kinase pathway analysis of the meta-modes. Yellow boxes correspond to genes mapped to the apoptosis meta-mode, red boxes to regulatory sequences and blue to signal transduction meta-mode, respectively. Solid arrows indicate direct and dashed arrows indirect activation. (Detailed legend information can be found on the KEGG website [63])

Text mining of the figure suggests these Homo sapiens genes: DAO, MPI, PAK2, PAK1, 100187907, MAX, NEK6, TAB1, TAB2, TRAF6, NLK
